Curated chemical-gene interactions, Comparative Toxicogenomics Database
Organism: Mus musculus

The compound results in decreased expression of protein:
- Bax, Bcl2 (PMID 24069304)

The compound results in increased cleavage of protein:
- Parp1 (PMID 24069304)

Compound: riccardin D (MeSH C547185)
